One subsystem of Scott2024 - Genome-scale metabolic model of Clostridium luticellarii (BioModels MODEL2411260001), a genome-scale metabolic model of Clostridium luticellarii: 1 reaction.
The model assigns no subsystems; reactions are grouped by the KEGG pathway of their KEGG reaction, so a group may be only a fragment of its pathway.

1. Glycine hydroxymethyltransferase, reversible, EC 2.1.2.1
   L-Serine + 5,6,7,8-Tetrahydrofolate <=> Glycine + H2O + 5,10-Methylenetetrahydrofolate  (cytosol)

Subsystem: Cyanoamino acid metabolism